Elongation factor Ts, mitochondrial (gene TSFM, UniProt P43897, HMDBP08371, locus 12q14.1); also called EF-Ts, EF-TsMt

Organism: Homo sapiens
Location: Mitochondrion
General function: Involved in translation elongation factor activity
Specific function: Associates with the EF-Tu.GDP complex and induces the exchange of GDP to GTP. It remains bound to the aminoacyl-tRNA.EF- Tu.GTP complex up to the GTP hydrolysis stage on the ribosome
Domains: UBA (PF00627), EF_TS (PF00889)

Associated metabolites:
Guanosine triphosphate

Gene Ontology:
Component: cell part; intracellular
Function: translation elongation factor activity; translation factor activity, nucleic acid binding; rna binding; nucleic acid binding; binding
Process: biosynthetic process; macromolecule biosynthetic process; cellular macromolecule biosynthetic process; metabolic process; translational elongation

References:
PMID 15489334, PMID 17053785, PMID 7615523, PMID 17033963